Kcne2 (MGI:MGI:1891123)
GO-CAM causal activity model. Organism: Mus musculus.

Annotated activities:
- Kcne2 acts causally upstream of or within ventricular cardiac muscle cell action potential (occurs in regular ventricular cardiac myocyte) [mutant phenotype: PMID 18603586]
- Kcne2 acts causally upstream of or within regulation of ventricular cardiac muscle cell membrane repolarization [mutant phenotype: PMID 18603586]
- Kcne2 acts causally upstream of or within intracellular protein localization [mutant phenotype: PMID 18603586]
- Kcne2 acts causally upstream of or within potassium ion transmembrane transport (occurs in regular ventricular cardiac myocyte) [mutant phenotype: PMID 18603586]
- Kcne2 has protein binding; input Kcnd2; occurs in regular ventricular cardiac myocyte [physical interaction: PMID 18603586]
- Kcne2 has protein binding; input Kcna5; occurs in regular ventricular cardiac myocyte [physical interaction: PMID 18603586]
Other statements:
- Kcne2 (located in membrane) [direct assay: PMID 18603586]